CNR2-SQSTM1 receptor complex
Homo sapiens, CORUM

Synonyms: SQSTM1-CB2 receptor complex; p65-CB2 receptor complex; Sequestosome 1-cannabinoid receptor 2 complex
Functions: G protein-coupled receptor signaling pathway; cannabinoid signaling pathway
Disease: Dysfunction of SQSTM1 and CB2 alone is involved in disorders affecting brain and bone.
Cell line: HEK293 cells
Purification: coimmunoprecipitation
Reference: PMID 31616248

Subunits (2):
- CNR2 (cannabinoid receptor 2): Cannabinoid receptor 2
- SQSTM1 (sequestosome 1): Sequestosome-1
